lmo4a (ZFIN:ZDB-GENE-010702-1)
Organism: Danio rerio
Type: Gene Ontology causal activity model

Annotated activities:
- lmo4la acts causally upstream of or within embryonic camera-type eye development [direct assay: PMID 17692837]
- lmo4la acts causally upstream of or within forebrain development [direct assay: PMID 17692837]
Other statements:
- lmo4la has no recorded location [no data found: GO_REF:0000015]